# References for The Intrinsic Permeability of Lipid Membranes (IPLM) Family (TC 1.D.218)

Yu, X.H., C.C. Peng, X.X. Sun, and W.H. Chen. (2018). Synthesis, anionophoric activity and apoptosis-inducing bioactivity of benzimidazolyl-based transmembrane anion transporters. Eur J Med Chem 152: 115-125.
Zhang, Y. and C. Lin. (2024). Lipid osmosis, membrane tension, and other mechanochemical driving forces of lipid flow. bioRxiv.
Łapińska, U., G. Glover, Z. Kahveci, N.A.T. Irwin, D.S. Milner, M. Tourte, S.V. Albers, A.E. Santoro, T.A. Richards, and S. Pagliara. (2023). Systematic comparison of unilamellar vesicles reveals that archaeal core lipid membranes are more permeable than bacterial membranes. PLoS Biol 21: e3002048.